# CAZyme families acting on xylan;beta-mannan;beta-galactan

Family to substrate map curated by dbCAN from CAZy.

CBM35: Modules of approx. 130 residues. A module that is conserved in three Cellvibrio xylan-degrading enzymes binds to xylan and the interaction is calcium dependent, while a module from a Cellvibrio mannanase binds to decorated soluble mannans and mannooligosaccharides. A module in a Phanerochaete chrysosporium galactan 1,3-beta-galactosidase binds to beta-galactan.; acts on xylan,decorated soluble mannan and mannooligosaccharide,beta-galactan